actinorhodin biosynthesis

Organisms with evidence: Streptomyces coelicolor A3(2)
Source: MetaCyc
The source copy stores no step order; order and directions below are inferred from shared metabolites.

Reactions in order:
1. 8 malonyl-CoA + an [acp] domain within a polyketide synthase + 8 H+ => a 3,5,7,9,11,13,15-hepta-oxo-hexadecanoyl-[PKS-acp] + 8 CO2 + 8 coenzyme A (EC 2.3.1.-; RXN1A0-6297)
   enzyme: 3,5,7,9,11,13,15-hepta-oxo-hexadecanoyl-[PKS-acp] synthase [Streptomyces coelicolor], encoded by actI-1, actI-2
   follows step 5
2. a 3,5,7,9,11,13,15-hepta-oxo-hexadecanoyl-[PKS-acp] + NADPH + H+ => 9-hydroxy-3,5,7,11,13,15-hexaoxohexadecanoyl-[PKS-acp] + NADP+ (EC 1.3.1.-; RXN1A0-6303)
   enzyme: ketoreductase, gene not recorded (protein ActIII)
   enzyme: ketoreductase [Streptomyces coelicolor], encoded by actIII
3. 9-hydroxy-3,5,7,11,13,15-hexaoxohexadecanoyl-[PKS-acp] => a (3'-hydroxy-2'-(3''-oxobutanoyl)phenyl)-3,5-dioxohexanethioate-[PKS-acp] + 2 H2O (EC 4.2.1.-; RXN1A0-6305)
   enzyme: aromatase, gene not recorded (protein ActVII)
   enzyme: aromatase [Streptomyces coelicolor], encoded by actVII
4. a (3'-hydroxy-2'-(3''-oxobutanoyl)phenyl)-3,5-dioxohexanethioate-[PKS-acp] => 4-(3'-acetyl-5'-hydroxy-4'-oxo-1',4'-dihydronapthalen-2'-yl)-3-oxobutanoate-[PKS-acp] + H2O (EC 4.2.1.-; RXN-15199)
   enzyme: S-[acp] 6-(3'-hydroxy-2'-(3''-oxobutanoyl)phenyl)-3,5-dioxohexanethioate cyclase, gene not recorded (protein ActIV)
   enzyme: S-[acp] 6-(3'-hydroxy-2'-(3''-oxobutanoyl)phenyl)-3,5-dioxohexanethioate cyclase [Streptomyces coelicolor], encoded by actIV
5. 4-(3'-acetyl-5'-hydroxy-4'-oxo-1',4'-dihydronapthalen-2'-yl)-3-oxobutanoate-[PKS-acp] + H2O => 4-(3'-acetyl-5'-hydroxy-4'-oxo-1',4'-dihydronapthalen-2'-yl)-3-oxobutanoate + an [acp] domain within a polyketide synthase + H+ (EC 3.1.2.-; RXN1A0-6307)
   enzyme: 4-(3'-acetyl-5'-hydroxy-4'-oxo-1',4'-dihydronapthalen-2'-yl)-3-oxobutanoate-[PKS-acp] thiolase [Streptomyces coelicolor], encoded by actIV
6. 4-(3'-acetyl-5'-hydroxy-4'-oxo-1',4'-dihydronapthalen-2'-yl)-3-oxobutanoate + NADPH + H+ => (S)-4-(3'-acetyl-5'-hydroxy-4'-oxo-1',4'-dihydronapthalen-2'-yl)-3-hydroxybutanoate + NADP+ (EC 1.1.1.-; RXN1A0-6310)
   enzyme: hydroxylacyl-CoA dehydrogenase, gene not recorded (protein ActVI-1)
   enzyme: hydroxylacyl-CoA dehydrogenase [Streptomyces coelicolor], encoded by actVI-1
7. (S)-4-(3'-acetyl-5'-hydroxy-4'-oxo-1',4'-dihydronapthalen-2'-yl)-3-hydroxybutanoate => 2-((1R,3S),-1',9'-dihydroxy-1'-methyl-10'-oxo-3',4',5',10'-tetrahydro-1H-benzo[g]isochromen-3'-yl)acetate (EC 5.5.1.-; RXN1A0-6312; spontaneous)
   enzyme: (S)-4-(3'-acetyl-5'-hydroxy-4'-oxo-1',4'-dihydronapthalen-2'-yl)-3-hydroxybutanoate cyclase, gene not recorded (protein ActVI-3)
   enzyme: (S)-4-(3'-acetyl-5'-hydroxy-4'-oxo-1',4'-dihydronapthalen-2'-yl)-3-hydroxybutanoate cyclase [Streptomyces coelicolor], encoded by actVI-3
8. 2-((1R,3S),-1',9'-dihydroxy-1'-methyl-10'-oxo-3',4',5',10'-tetrahydro-1H-benzo[g]isochromen-3'-yl)acetate => (S)-DNPA + H2O (RXN1A0-6314; spontaneous)
9. (S)-DNPA + a reduced unknown electron carrier => 5-deoxy-dihydrokalafungin + an oxidized unknown electron carrier (RXN1A0-6316)
   enzyme: enoyl reductase, gene not recorded (protein ActVI-2)
   enzyme: (S)-DNPA isomerase, gene not recorded (protein ActVI-4)
   enzyme: enoyl reductase [Streptomyces coelicolor], encoded by actVI-4, actVI-2
10. 5-deoxy-dihydrokalafungin + oxygen + FMNH2 => 22-[(1R,3S)-5,9,10-trihydroxy-1-methyl-1H,3H,4H-naphtho[2,3-c]pyran-3-yl]acetate + H2O + FMN + H+ (EC 1.14.14.-; RXN-18114)
   enzyme: 5-deoxy-dihydrokalafungin 6-monooxygenase, gene not recorded (protein ActVA-5)
   enzyme: 5-deoxy-dihydrokalafungin 6-monooxygenase [Streptomyces coelicolor], encoded by actVA-5
11. 22-[(1R,3S)-5,9,10-trihydroxy-1-methyl-1H,3H,4H-naphtho[2,3-c]pyran-3-yl]acetate + oxygen + FMNH2 => THN + H2O + FMN + H+ (EC 1.14.14.-; RXN-18115)
   enzyme: 22-[(1R,3S)-5,9,10-trihydroxy-1-methyl-1H,3H,4H-naphtho[2,3-c]pyran-3-yl]acetate 8-monooxygenase, gene not recorded (protein ActVA-5)
   enzyme: 22-[(1R,3S)-5,9,10-trihydroxy-1-methyl-1H,3H,4H-naphtho[2,3-c]pyran-3-yl]acetate 8-monooxygenase [Streptomyces coelicolor], encoded by actVA-5
12. 2 THN + 3 oxidized unknown electron carrier => actinorhodin + 3 reduced unknown electron carrier (RXN-18116)
   enzyme: actinorhodin dimerase, gene not recorded (protein ActVA)

Genes (10): actI-1, actI-2, actIII, actVII, actIV, actVI-1, actVI-3, actVI-4, actVI-2, actVA-5

Identifier: PWY1A0-6325
Pathway class: Antibiotic Biosynthesis
Expected taxonomic range: Actinobacteria
References: PMID 9620958, 10559161, 16285746, 16793516, 2394677, 2684656, 10519556, 15645472, 8636024, 1766437, 1716725, 9518007, 3570987, 8764994, 9166770, 1878971, 1527048, 7929165, 12417584, 15878552, 8049233, 9383392, 7683365, 1458809, 15458634, 2469622, 10762267, 12856192, 6281280, 9479478, 3857464, 14966534, 11325954, 9831526, 10091691, 16381885, 9185565, 15286722, 10739927, 7615536, 9209048, 1453961, 10872449, 7868592, 8032481, 3029594, 3025560, 9862793, 8248802, 7972098, 7814341, 3460518, 2041740, 7608065, 521794, 12514126, 8329392, 2583128, 1400167, 7626609, 10805574, 15498668, 14558809, 14966533, 15159580, 15297451, 16267053, 9350875, 8169211

Summary:
General Background

The dimeric, benzoisochromanequinone antibiotic, actinorhodin, is an aromatic polyketide. Polyketides have been found to posses extensive biological activities and therefore, the actinorhodin pathway has undergone intensive genetic and biochemical studies for several years. The actinorhodin cluster is composed of 22 genes (SCO5071- SCO5092), which, in addition to the genes that encode catalytic enzymes, include genes that encode regulatory (SCO5082, SCO5085) and actinorhodin transport (SCO5083) proteins.

About This Pathway

Actinorhodin biosynthesis starts with 8 malonyl-CoAs and the minimal PKS, composed of a ketoacylsynthase, KSα, a chain-length factor, chain length factor, and an acyl carrier protein, actinorhodin polyketide synthase [acp]-like protein [PMID 8248802]. The KSα and CLF form a heterodimer [PMID 1527048] and create a tunnel that stabilizes the growing polyketide backbone and controls chain length [PMID 1458809][PMID 15286722].

The first malonyl group is loaded onto the ACPPKS [PMID 1453961][PMID 16793516] by either the ACPPKS [PMID 9862793][PMID 16285746][PMID 16793516][PMID 9479478] or a malonyltransferase from primary metabolism in a phenomenon termed 'cross talk' [PMID 7608065][PMID 10872449] [PMID 14966533][PMID 9518007]. Once loaded, it is decarboxylated to the starter acetyl group by the KSα [PMID 15286722] and subsequently bound to KSα via a thioester bond. Once KSα is primed, a second malonyl group is transferred to ACPPKS and undergoes a KSα-catalyzed condensation with the acetyl starter group. 6 more malonyl groups are inidividually transferred to ACPPKS and condensed to the growing polyketide chain in the same manner [PMID 2583128][PMID 2684656][PMID 7814341][PMID 16793516]. The resultant chain is attached to the ACPPKS by a thioester bond.

As the chain grows into the KSα-CLF tunnel, it buckles, which is believed to initiate the first ring cyclization. Further molecular interactions complete formation of the first ring [PMID 15286722].

Following first ring cyclization and with the carbon chain still attached to the ACPPKS, the C-9 keto-group is reduced to a hydroxyl group by ActIII [PMID 2469622][PMID 2394677] [PMID 8169211][PMID 15159580][PMID 15458634][PMID 2583128][McDaniel93a][PMID 8248802] [Fu94]. Subsequently, the first ring is aromatized by ActVII [McDaniel94] and then a second ring is formed by ActIV via an intramolecular aldol condensation [McDaniel94]. The compound is then released from ACPPKS as it was determined that a non-enzyme bound acid is the likely substrate for the next enzyme, ActVI-ORF1 [PMID 15645472].

ActVI-ORF1 then reduces the keto-group at C-3 resulting in a chiral secondary alcohol [PMID 7929165] [PMID 10091691][PMID 10805574][PMID 15498668]. A pyran ring is then formed with the assistance of ActVI-ORF3, followed by a spontaneous dehydration [PMID 7929165][PMID 10091691] [PMID 10805574]. The resulting compound, (S)-DNPA, was found to be the best trigger for actinorhodin export via a 'feed-forward' mechanism. (S)-DNPA, and to a lesser extent, actinorhodin itself, eliminates the interaction between the repressor, ActII-ORF1, and the operon, actII-ORF2-actII-ORF3 (SCO5083-SCO5084), allowing transcription of the operon. actII-ORF3 may encode an enzyme involved in the synthesis of a second actinorhodin pigment, γ-actinorhodin, while actII-ORF2 encodes the protein that exports both actinorhodins before their intracellular levels become toxic [PMID 8636024][Tahlan07].

In the next biosynthesis step, the double bond between C-14 and C-15 is reduced by ActVI-ORF2, while ActVI-ORF4 assists in formation of the chemically favored isomer [PMID 7929165] [PMID 10805574]. ActVA-ORF6 then oxidizes the substrate to form a quinone [PMID 12514126][PMID 10739927][PMID 9209048], which is most likely dimerized at this point. Though this step has yet to be determined experimentally, basic chemistry favors dimerization before hydroxylation since the C-11 hydroxyl of the quinone substrate could easily direct coupling to the C-10 ortho position [PMID 7615536].

Finally, the actinorhodin precursor is oxidized by a two-component NADH:flavin-dependent monooxygenase system, composed of ActVII and ActVA-ORF5. ActVB is the NADH:flavin reductase which reduces FMN in the presence of cofactor, NADH. ActVA-ORF5 then binds the reduced FMN along with molecular oxygen, forming an electrophillic flavin hydroperoxide intermediate. This intermediate then oxidizes the actinorhodin precursor, subsequently releasing an oxidized FMN which diffuses from ActVA-ORF5 to ActVB for another cycle [PMID 16267053][PMID 15878552][PMID 15297451][PMID 12417584][PMID 7615536][PMID 3570987].
